8-demethyl-8-(2,3,4-trimethoxy-alpha-L-rhamnosyl)tetracenomycin-C O-methyltransferase
KEGG ortholog K19570
Symbol: elmD
EC: 2.1.1.-

Reactions catalysed:
- S-Adenosyl-L-methionine + 8-Demethyl-8-(2,3,4-tri-O-methyl-alpha-L-rhamnosyl)tetracenomycin C <=> S-Adenosyl-L-homocysteine + Elloramycin A (R10959)

Pathways:
- Biosynthesis of type II polyketide products (map01057)
- Metabolic pathways (map01100)
- Biosynthesis of secondary metabolites (map01110)

Modules:
- Elloramycin biosynthesis, 8-demethyltetracenomycin C => elloramycin A (M00784)

Functional classification:
- KEGG Orthology (KO) > Brite Hierarchies > Protein families: metabolism > Polyketide biosynthesis proteins
- Polyketide biosynthesis proteins > Polyketide tailoring proteins > Methylase

References:
- Ramos A et al. Biosynthesis of elloramycin in Streptomyces olivaceus requires glycosylation by enzymes encoded outside the aglycon cluster. Microbiology 154:781-8 (2008) doi:10.1099/mic.0.2007/014035-0
